Arsenic Trioxide (part 18 of 26)
Homo sapiens, Comparative Toxicogenomics Database, MeSH D000077237

- Arsenic Trioxide results in decreased cell chemotaxis, in Pancreas, Cell Line, Tumor (PMID 36400307)
- Arsenic Trioxide results in decreased cell chemotaxis, in Neurons, Cell Line, Tumor (PMID 38797699)
- [Arsenic Trioxide results in increased susceptibility to Ascorbic Acid] which results in decreased cell chemotaxis, in Bone and Bones, Cell Line, Tumor (PMID 38160894)
- Ascorbic Acid promotes the reaction [Arsenic Trioxide results in decreased cell chemotaxis], in Bone and Bones, Cell Line, Tumor (PMID 38160894)
- [Ascorbic Acid results in increased susceptibility to Arsenic Trioxide] which results in decreased cell chemotaxis, in Bone and Bones, Cell Line, Tumor (PMID 38160894)
- RORB protein affects the reaction [Arsenic Trioxide results in decreased cell chemotaxis], in Neurons, Cell Line, Tumor (PMID 38797699)
- 2-(4-morpholinyl)-8-phenyl-4H-1-benzopyran-4-one inhibits the reaction [Arsenic Trioxide results in decreased cell cycle], in Stomach, Cell Line, Tumor (PMID 19457607)
- [Arsenic Trioxide co-treated with IFNA protein] results in decreased cell cycle, in Leukocytes, Mononuclear (PMID 9864171)
- Arsenic Trioxide results in decreased cell cycle, in Cervix Uteri, Epithelial Cells, Cell Line, Transformed (PMID 10389765)
- Arsenic Trioxide results in decreased cell cycle, in U937 Cells (PMID 10477740)
- Arsenic Trioxide results in decreased cell cycle, in Hepatocytes, Cell Line, Tumor (PMID 11135700)
- Arsenic Trioxide results in decreased cell cycle, in T-Lymphocytes, Cell Line, Transformed (PMID 12148893, 9864171)
- Arsenic Trioxide results in decreased cell cycle, in Lung, Cell Line, Tumor (PMID 12181429)
- Arsenic Trioxide results in decreased cell cycle, in Ovary, Cell Line, Tumor (PMID 12181429)
- Arsenic Trioxide results in decreased cell cycle, in HeLa Cells (PMID 12181429)
- Arsenic Trioxide results in decreased cell cycle, in Breast, Cell Line, Tumor (PMID 12181429, 15493360)
- Arsenic Trioxide results in decreased cell cycle, in HL-60 Cells (PMID 12684647)
- Arsenic Trioxide results in decreased cell cycle, in Bone Marrow, Cell Line, Tumor (PMID 12684647)
- Arsenic Trioxide results in decreased cell cycle, in Blood, Cell Line, Tumor (PMID 12851490)
- Arsenic Trioxide results in decreased cell cycle, in Pancreas, Cells (PMID 12883267)
- Arsenic Trioxide results in decreased cell cycle, in K562 Cells (PMID 15979894, 20148895)
- Arsenic Trioxide results in decreased cell cycle, in Stomach, Cell Line, Tumor (PMID 19457607)
- Arsenic Trioxide results in decreased cell cycle, in B-Lymphocytes, Cell Line, Tumor (PMID 21473291)
- Arsenic Trioxide results in decreased cell cycle, in Pancreas, Cell Line, Tumor (PMID 15493360)
- Arsenic Trioxide results in decreased cell cycle, in HT29 Cells (PMID 15493360)
- Arsenic Trioxide results in decreased cell cycle, in Gallbladder (PMID 17617380)
- Arsenic Trioxide results in increased cell cycle, in HeLa Cells (PMID 12903512)
- Arsenic Trioxide results in increased cell cycle, in Tumor Cells, Cultured (PMID 12903512)
- Bortezomib promotes the reaction [Arsenic Trioxide results in decreased cell cycle], in Stomach, Cell Line, Tumor (PMID 19457607)
- CCND1 protein inhibits the reaction [Arsenic Trioxide results in decreased cell cycle], in Gallbladder (PMID 17617380)
- 2-(2-amino-3-methoxyphenyl)-4H-1-benzopyran-4-one promotes the reaction [Arsenic Trioxide results in increased cell death], in Epidermis, Cell Line, Tumor (PMID 16283431)
- 3-methyladenine inhibits the reaction [Arsenic Trioxide results in increased cell death], in Bone and Bones, Cell Line, Tumor (PMID 29307831)
- 4-Aminopyridine inhibits the reaction [Arsenic Trioxide results in increased cell death], in HeLa Cells (PMID 16196273)
- 4-methyl-N1-(3-phenylpropyl)benzene-1,2-diamine promotes the reaction [Arsenic Trioxide results in increased cell death], in Leukocytes, Cell Line, Tumor (PMID 20810208)
- 4-methyl-N1-(3-phenylpropyl)benzene-1,2-diamine promotes the reaction [Arsenic Trioxide results in increased cell death], in Prostate, Cell Line, Tumor (PMID 20810208)
- Acetylcysteine inhibits the reaction [Arsenic Trioxide results in increased cell death], in Hepatocytes, Cell Line, Tumor (PMID 36801614)
- Acetylcysteine inhibits the reaction [[Tretinoin co-treated with Arsenic Trioxide] results in increased cell death], in Blood, Cell Line, Tumor (PMID 37446117)
- Acetylcysteine inhibits the reaction [XBP1 protein inhibits the reaction [Arsenic Trioxide results in increased cell death]], in Cell Line, Tumor (PMID 21138464)
- [Arsenic Trioxide co-treated with Cisplatin] results in increased cell death, in THP-1 Cells (PMID 29944906)
- [Arsenic Trioxide co-treated with Cisplatin] results in increased cell death, in HL-60 Cells (PMID 29944906)
- [Arsenic Trioxide co-treated with Cisplatin] results in increased cell death, in Blood, Cell Line, Tumor (PMID 29944906)
- [Arsenic Trioxide co-treated with IL24 protein] results in increased cell death, in Kidney, Cell Line, Tumor (PMID 12883035)
- [Arsenic Trioxide co-treated with Pamidronate] results in increased cell death, in Prostate, Cell Line, Tumor (PMID 32337366)
- Arsenic Trioxide promotes the reaction [fisetin results in increased cell death], in Lung, Cell Line, Tumor (PMID 26884726)
- Arsenic Trioxide promotes the reaction [Pamidronate results in increased cell death], in PC-3 Cells (PMID 32337366)
- Arsenic Trioxide promotes the reaction [Sirolimus results in increased cell death], in Breast, Cell Line, Tumor (PMID 24392034)
- Arsenic Trioxide promotes the reaction [Tretinoin results in increased cell death], in Bone Marrow, Myeloid Cells, Cell Line, Tumor (PMID 16107885)
- Arsenic Trioxide results in increased cell death, in Myeloid Cells, Cell Line, Tumor (PMID 16497877)
- Arsenic Trioxide results in increased cell death, in Blood Cells (PMID 16007134)
- Arsenic Trioxide results in increased cell death, in Tumor Cells, Cultured (PMID 10070961)
- Arsenic Trioxide results in increased cell death, in Lung, Cell Line, Tumor (PMID 20810208, 26772155, 26884726)
- Arsenic Trioxide results in increased cell death, in Leukocytes, Cell Line, Tumor (PMID 20810208)
- Arsenic Trioxide results in increased cell death, in Bone Marrow, Myeloid Cells, Cell Line, Tumor (PMID 15093545)
- Arsenic Trioxide results in increased cell death, in Lymphocytes (PMID 16007134)
- Arsenic Trioxide results in increased cell death, in Cell Line, Tumor (PMID 16646077, 21138464)
- Arsenic Trioxide results in increased cell death, in Hepatocytes, Cell Line, Tumor (PMID 18022205, 36801614)
- Arsenic Trioxide results in increased cell death, in Eye (PMID 17963750)
- Arsenic Trioxide results in increased cell death, in Epidermis, Cell Line, Tumor (PMID 16283431)
- Arsenic Trioxide results in increased cell death, in HeLa Cells (PMID 16196273)
- Arsenic Trioxide results in increased cell death, in K562 Cells (PMID 15555283)
- Arsenic Trioxide results in increased cell death, in Neurons, Cell Line, Tumor (PMID 11027660)
- Arsenic Trioxide results in increased cell death, in Hep G2 Cells (PMID 26772155)
- Arsenic Trioxide results in increased cell death, in Breast, Cell Line, Tumor (PMID 24392034, 29277637)
- Arsenic Trioxide results in increased cell death, in Bone and Bones, Cell Line, Tumor (PMID 23337567, 29307831)
- Arsenic Trioxide results in increased cell death, in Liver, Cell Line, Transformed (PMID 25953102)
- Arsenic Trioxide results in increased cell death, in Blood, Cell Line, Tumor (PMID 25410152, 29944906, 30091188)
- Arsenic Trioxide results in increased cell death, in A549 Cells (PMID 29260515)
- Arsenic Trioxide results in increased cell death, in HL-60 Cells (PMID 29944906, 30091188)
- Arsenic Trioxide results in increased cell death, in THP-1 Cells (PMID 29944906)
- Arsenic Trioxide results in increased cell death, in Prostate, Cell Line, Tumor (PMID 32337366)
- Arsenic Trioxide results in increased cell death, in PC-3 Cells (PMID 32337366)
- ATG5 protein affects the reaction [Arsenic Trioxide results in increased cell death], in Bone and Bones, Cell Line, Tumor (PMID 29307831)
- [chrysin results in increased susceptibility to Arsenic Trioxide] which results in increased cell death, in Brain, Neuroglia, Cell Line, Tumor (PMID 28458011)
- Dithiothreitol inhibits the reaction [Arsenic Trioxide results in increased cell death], in Hepatocytes, Cell Line, Tumor (PMID 18022205)
- fisetin promotes the reaction [Arsenic Trioxide results in increased cell death], in Lung, Cell Line, Tumor (PMID 26884726)
- FLNC protein affects the reaction [Arsenic Trioxide results in increased cell death], in Hepatocytes, Cell Line, Tumor (PMID 36801614)
- Imatinib Mesylate promotes the reaction [Arsenic Trioxide results in increased cell death], in K562 Cells (PMID 15555283)
- MIR155 mRNA inhibits the reaction [Arsenic Trioxide results in increased cell death], in A549 Cells (PMID 29260515)
- Pamidronate promotes the reaction [Arsenic Trioxide results in increased cell death], in PC-3 Cells (PMID 32337366)
- pyrazolanthrone inhibits the reaction [Arsenic Trioxide results in increased cell death], in Epidermis, Cell Line, Tumor (PMID 16283431)
- Raloxifene Hydrochloride promotes the reaction [Arsenic Trioxide results in increased cell death], in Myeloid Cells, Cell Line, Tumor (PMID 16497877)
- Resveratrol inhibits the reaction [Arsenic Trioxide results in increased cell death], in Lung, Cell Line, Tumor (PMID 26772155)
- Resveratrol inhibits the reaction [Arsenic Trioxide results in increased cell death], in Hep G2 Cells (PMID 26772155)
- Resveratrol promotes the reaction [Arsenic Trioxide results in increased cell death], in Lung, Cell Line, Tumor (PMID 26772155)
- Resveratrol promotes the reaction [Arsenic Trioxide results in increased cell death], in Hep G2 Cells (PMID 26772155)
- [Silybin results in increased susceptibility to Arsenic Trioxide] which results in increased cell death, in Brain, Neuroglia, Cell Line, Tumor (PMID 28458011)
- Sirolimus promotes the reaction [Arsenic Trioxide results in increased cell death], in Breast, Cell Line, Tumor (PMID 24392034)
- Tamoxifen promotes the reaction [Arsenic Trioxide results in increased cell death], in Myeloid Cells, Cell Line, Tumor (PMID 16497877)
- TERT protein inhibits the reaction [Arsenic Trioxide promotes the reaction [Tretinoin results in increased cell death]], in Bone Marrow, Myeloid Cells, Cell Line, Tumor (PMID 16107885)
- Tetraethylammonium inhibits the reaction [Arsenic Trioxide results in increased cell death], in HeLa Cells (PMID 16196273)
- TFEB protein affects the reaction [Arsenic Trioxide results in increased cell death], in Bone and Bones, Cell Line, Tumor (PMID 29307831)
- TGM2 protein affects the reaction [Tretinoin inhibits the reaction [Arsenic Trioxide results in increased cell death]], in Blood, Cell Line, Tumor (PMID 37446117)
- [Tretinoin co-treated with Arsenic Trioxide] results in increased cell death, in Granulocyte Precursor Cells, Cell Line, Tumor (PMID 18354491)
- [Tretinoin co-treated with Arsenic Trioxide] results in increased cell death, in Blood, Cell Line, Tumor (PMID 37446117)
- Tretinoin inhibits the reaction [Arsenic Trioxide results in increased cell death], in Blood, Cell Line, Tumor (PMID 37446117)
- U 0126 inhibits the reaction [Arsenic Trioxide results in increased cell death], in Bone Marrow, Myeloid Cells, Cell Line, Tumor (PMID 15093545)
- [verlukast results in increased susceptibility to Arsenic Trioxide] which results in increased cell death, in Brain, Neuroglia, Cell Line, Tumor (PMID 28458011)
- XBP1 protein inhibits the reaction [Arsenic Trioxide results in increased cell death], in Cell Line, Tumor (PMID 21138464)
- 2-(2-amino-3-methoxyphenyl)-4H-1-benzopyran-4-one inhibits the reaction [Arsenic Trioxide results in increased cell differentiation], in Bone Marrow, Myeloid Cells, Cell Line, Tumor (PMID 16818652)
- Arsenic Trioxide promotes the reaction [Tretinoin results in increased cell differentiation], in HL-60 Cells (PMID 26892147)
- Arsenic Trioxide results in decreased cell differentiation, in Plasma Cells (PMID 10070961)
- Arsenic Trioxide results in decreased cell differentiation, in Umbilical Veins, Endothelial Cells (PMID 10942401)
- Arsenic Trioxide results in increased cell differentiation, in Bone Marrow (PMID 12702573)
- Arsenic Trioxide results in increased cell differentiation, in Bone Marrow, Myeloid Cells, Cell Line, Tumor (PMID 16818652)
- Arsenic Trioxide results in increased cell differentiation, in Myeloid Cells (PMID 17217047)
- Arsenic Trioxide results in increased cell differentiation, in Blood, Cell Line, Tumor (PMID 29774349)
- Dinoprostone inhibits the reaction [Indomethacin inhibits the reaction [[Tretinoin co-treated with Arsenic Trioxide] results in increased cell differentiation]], in Granulocyte Precursor Cells, Cell Line, Tumor (PMID 18354491)
- indole-5-carboxamide promotes the reaction [Arsenic Trioxide results in increased cell differentiation], in Bone Marrow, Myeloid Cells, Cell Line, Tumor (PMID 16818652)
- Indomethacin inhibits the reaction [[Tretinoin co-treated with Arsenic Trioxide] results in increased cell differentiation], in Granulocyte Precursor Cells, Cell Line, Tumor (PMID 18354491)
- [monomethylarsonous acid co-treated with dimethylarsinous acid co-treated with Arsenic Trioxide] results in increased cell differentiation, in Blood, Cell Line, Tumor (PMID 29774349)
- SCIO-469 promotes the reaction [Arsenic Trioxide results in increased cell differentiation], in Bone Marrow, Myeloid Cells, Cell Line, Tumor (PMID 16818652)
- [Tretinoin co-treated with Arsenic Trioxide] results in increased cell differentiation, in Granulocyte Precursor Cells, Cell Line, Tumor (PMID 18354491)
- 5-(4-ethylbenzylidene)-2-thioxothiazolidin-4-one promotes the reaction [Arsenic Trioxide results in decreased cell growth], in Bone Marrow, Cell Line, Tumor (PMID 30316766)
- Aprepitant promotes the reaction [Arsenic Trioxide results in decreased cell growth], in B-Lymphocytes, Cell Line, Tumor (PMID 30145367)
- AQP9 protein affects the reaction [Arsenic Trioxide results in decreased cell growth], in Breast, Cell Line, Tumor (PMID 30093655)
- Arsenic Trioxide affects cell growth, in B-Lymphocytes, Cell Line, Transformed (PMID 29039521)
- Arsenic Trioxide affects cell growth, in B-Lymphocytes, Cell Line, Tumor (PMID 29039521)
- Arsenic Trioxide affects cell growth, in MCF-7 Cells (PMID 30127993)
- Arsenic Trioxide promotes the reaction [Cisplatin results in decreased cell growth], in Blood, Cell Line, Tumor (PMID 29944906)
- Arsenic Trioxide promotes the reaction [Tretinoin results in decreased cell growth], in Breast, Cell Line, Tumor (PMID 30093655)
- Arsenic Trioxide promotes the reaction [Tretinoin results in decreased cell growth], in Breast, Tumor Cells, Cultured (PMID 30093655)
- Arsenic Trioxide results in decreased cell growth, in HEK293 Cells (PMID 29277637)
- Arsenic Trioxide results in decreased cell growth, in MCF-7 Cells (PMID 29277637)
- Arsenic Trioxide results in decreased cell growth, in Breast, Cell Line, Tumor (PMID 29277637, 30093655)
- Arsenic Trioxide results in decreased cell growth, in A549 Cells (PMID 29260515, 29274627, 30127993)
- Arsenic Trioxide results in decreased cell growth, in HeLa Cells (PMID 29059232)
- Arsenic Trioxide results in decreased cell growth, in Brain, Cell Line, Tumor (PMID 29042487, 29274334, 29486283)
- Arsenic Trioxide results in decreased cell growth, in Bone Marrow, Cell Line, Tumor (PMID 30012499, 30316766)
- Arsenic Trioxide results in decreased cell growth, in HL-60 Cells (PMID 28961318, 29867492, 30316766)
- Arsenic Trioxide results in decreased cell growth, in Blood, Cell Line, Tumor (PMID 28961318, 29266867, 29574283)
- Arsenic Trioxide results in decreased cell growth, in Jurkat Cells (PMID 30333888)
- Arsenic Trioxide results in decreased cell growth, in B-Lymphocytes, Cell Line, Tumor (PMID 28901456, 28978663, 30145367)
- Arsenic Trioxide results in decreased cell growth, in Cell Line (PMID 29751151)
- Arsenic Trioxide results in decreased cell growth, in Brain, Tumor Cells, Cultured (PMID 29662624)
- Arsenic Trioxide results in decreased cell growth, in U937 Cells (PMID 30012499)
- Arsenic Trioxide results in decreased cell growth, in Liver, Cell Line, Tumor (PMID 29738779, 29867492)
- Arsenic Trioxide results in decreased cell growth, in Stomach, Cell Line, Tumor (PMID 29867492)
- Arsenic Trioxide results in decreased cell growth, in K562 Cells (PMID 29867492)
- Arsenic Trioxide results in decreased cell growth, in Breast, Cell Line (PMID 29876539)
- Arsenic Trioxide results in decreased cell growth, in Hep G2 Cells (PMID 30237538)
- Arsenic Trioxide results in decreased cell growth, in Breast, Tumor Cells, Cultured (PMID 30093655)
- Arsenic Trioxide results in decreased cell growth, in Bronchi, Cell Line (PMID 28803342)
- [Arsenic Trioxide results in increased susceptibility to [Ascorbic Acid co-treated with Vitamin K 3]] which results in decreased cell growth, in MCF-7 Cells (PMID 29467594)
- [Arsenic Trioxide results in increased susceptibility to Dasatinib] which results in decreased cell growth, in Blood, Cell Line, Tumor (PMID 29266867)
- CAB39L protein alternative form inhibits the reaction [Arsenic Trioxide results in decreased cell growth], in HeLa Cells (PMID 29059232)
- CAT protein inhibits the reaction [[Arsenic Trioxide results in increased susceptibility to [Ascorbic Acid co-treated with Vitamin K 3]] which results in decreased cell growth], in MCF-7 Cells (PMID 29467594)
- [CGP 57380 results in increased susceptibility to Arsenic Trioxide] promotes the reaction [Arsenic Trioxide results in decreased cell growth], in Brain, Cell Line, Tumor (PMID 29042487)
- Chloroquine promotes the reaction [Arsenic Trioxide results in decreased cell growth], in B-Lymphocytes, Cell Line, Tumor (PMID 30338810)
- Cisplatin promotes the reaction [Arsenic Trioxide results in decreased cell growth], in Blood, Cell Line, Tumor (PMID 29944906)
- DAPK2 protein affects the reaction [Arsenic Trioxide results in decreased cell growth], in B-Lymphocytes, Cell Line, Tumor (PMID 28978663)
- Docosahexaenoic Acids inhibits the reaction [Arsenic Trioxide results in decreased cell growth], in Cell Line (PMID 29751151)
- Erlotinib Hydrochloride promotes the reaction [Arsenic Trioxide results in decreased cell growth], in Brain, Cell Line, Tumor (PMID 29274334)
- Grape Seed Proanthocyanidins inhibits the reaction [Arsenic Trioxide results in decreased cell growth], in Bronchi, Cell Line (PMID 28803342)
- idelalisib promotes the reaction [Arsenic Trioxide results in decreased cell growth], in Bone Marrow, Cell Line, Tumor (PMID 30316766)
- MIR182 mRNA promotes the reaction [Arsenic Trioxide results in decreased cell growth], in Brain, Tumor Cells, Cultured (PMID 29662624)
- Novobiocin promotes the reaction [Arsenic Trioxide results in decreased cell growth], in A549 Cells (PMID 29274627)
- NVP-BKM120 promotes the reaction [Arsenic Trioxide results in decreased cell growth], in Bone Marrow, Cell Line, Tumor (PMID 30316766)
- NVP-BKM120 promotes the reaction [Arsenic Trioxide results in decreased cell growth], in HL-60 Cells (PMID 30316766)
- PIN1 protein affects the reaction [Arsenic Trioxide results in decreased cell growth], in Breast, Cell Line, Tumor (PMID 30093655)
- prolinedithiocarbamate promotes the reaction [Arsenic Trioxide results in decreased cell growth], in A549 Cells (PMID 29274627)
- Resveratrol inhibits the reaction [Arsenic Trioxide results in decreased cell growth], in Breast, Cell Line (PMID 29876539)
- ruxolitinib promotes the reaction [Arsenic Trioxide results in decreased cell growth], in U937 Cells (PMID 30012499)
- ruxolitinib promotes the reaction [Arsenic Trioxide results in decreased cell growth], in Bone Marrow, Cell Line, Tumor (PMID 30012499)
- salvianolic acid A inhibits the reaction [Arsenic Trioxide results in decreased cell growth], in Liver, Cell Line, Tumor (PMID 29867492)
- salvianolic acid A inhibits the reaction [Arsenic Trioxide results in decreased cell growth], in K562 Cells (PMID 29867492)
- salvianolic acid A inhibits the reaction [Arsenic Trioxide results in decreased cell growth], in HL-60 Cells (PMID 29867492)
- salvianolic acid A promotes the reaction [Arsenic Trioxide results in decreased cell growth], in Stomach, Cell Line, Tumor (PMID 29867492)
- TNF protein inhibits the reaction [Arsenic Trioxide results in decreased cell growth], in A549 Cells (PMID 29274627)
- Tretinoin promotes the reaction [Arsenic Trioxide results in decreased cell growth], in Breast, Cell Line, Tumor (PMID 30093655)
- Tretinoin promotes the reaction [Arsenic Trioxide results in decreased cell growth], in Breast, Tumor Cells, Cultured (PMID 30093655)
- VS-5584 promotes the reaction [Arsenic Trioxide results in decreased cell growth], in Blood, Cell Line, Tumor (PMID 29574283)
- 9-phenanthrol inhibits the reaction [Arsenic Trioxide results in decreased cell migration], in Human Umbilical Vein Endothelial Cells (PMID 31054354)
- [Arsenic Trioxide co-treated with Gemcitabine] results in decreased cell migration, in Pancreas, Cell Line, Tumor (PMID 36400307)
- Arsenic Trioxide inhibits the reaction [CXCL12 protein results in increased cell migration], in HeLa Cells (PMID 25047463)
- Arsenic Trioxide inhibits the reaction [CXCL12 protein results in increased cell migration], in Cervix Uteri, Cell Line, Tumor (PMID 25047463)
- Arsenic Trioxide promotes the reaction [Tretinoin results in decreased cell migration], in Breast, Cell Line, Tumor (PMID 30093655)
- Arsenic Trioxide results in decreased cell migration, in HeLa Cells (PMID 25047463)
- Arsenic Trioxide results in decreased cell migration, in Cervix Uteri, Cell Line, Tumor (PMID 25047463)
- Arsenic Trioxide results in decreased cell migration, in Breast, Cell Line, Tumor (PMID 30093655)
- Arsenic Trioxide results in decreased cell migration, in Blood, Cell Line, Tumor (PMID 29805662)
- Arsenic Trioxide results in decreased cell migration, in THP-1 Cells (PMID 29805662)
- Arsenic Trioxide results in decreased cell migration, in HL-60 Cells (PMID 29805662)
- Arsenic Trioxide results in decreased cell migration, in Human Umbilical Vein Endothelial Cells (PMID 31054354, 31421153)
- Arsenic Trioxide results in decreased cell migration, in Pancreas, Cell Line, Tumor (PMID 36400307)
- Arsenic Trioxide results in increased cell migration, in Epithelial Cells, Cell Line, Tumor (PMID 25791921)
- Arsenic Trioxide results in increased cell migration, in Urothelium, Cell Line, Transformed (PMID 29396848)
- CXCR4 protein inhibits the reaction [Arsenic Trioxide results in decreased cell migration], in HeLa Cells (PMID 25047463)
- FOXO3 protein affects the reaction [Arsenic Trioxide results in decreased cell migration], in Human Umbilical Vein Endothelial Cells (PMID 31421153)
- Okadaic Acid inhibits the reaction [Arsenic Trioxide results in decreased cell migration], in HeLa Cells (PMID 25047463)
- [PML mutant form results in increased susceptibility to Arsenic Trioxide] which results in decreased cell migration, in Liver, Cell Line, Tumor (PMID 26118777)
- PPP2CA protein affects the reaction [Arsenic Trioxide results in decreased cell migration], in HeLa Cells (PMID 25047463)
- [ROS1 protein affects the susceptibility to Arsenic Trioxide] which affects cell migration, in Blood, Cell Line, Tumor (PMID 29805662)
- [ROS1 protein affects the susceptibility to Arsenic Trioxide] which affects cell migration, in THP-1 Cells (PMID 29805662)
- [ROS1 protein affects the susceptibility to Arsenic Trioxide] which affects cell migration, in HL-60 Cells (PMID 29805662)
- SOX2 protein affects the reaction [Arsenic Trioxide results in increased cell migration], in Urothelium, Cell Line, Transformed (PMID 29396848)
- TGIF1 mutant form inhibits the reaction [Arsenic Trioxide results in increased cell migration], in Epithelial Cells, Cell Line, Tumor (PMID 25791921)
- TGIF1 protein promotes the reaction [Arsenic Trioxide results in increased cell migration], in Epithelial Cells, Cell Line, Tumor (PMID 25791921)
- Tretinoin promotes the reaction [Arsenic Trioxide results in decreased cell migration], in Breast, Cell Line, Tumor (PMID 30093655)
- TRPM4 protein affects the reaction [Arsenic Trioxide results in decreased cell migration], in Human Umbilical Vein Endothelial Cells (PMID 31054354)
- 2-(4-morpholinyl)-8-phenyl-4H-1-benzopyran-4-one inhibits the reaction [[Arsenic Trioxide results in increased DNA replication] which results in increased cell population proliferation], in Hepatocytes, Cell Line (PMID 35714947)
- 4-amino-1,8-naphthalimide promotes the reaction [Arsenic Trioxide results in decreased cell population proliferation], in Hep G2 Cells (PMID 25972196)
- 5-chloro-N2-(1-(5-fluoropyridin-2-yl)ethyl)-N4-(5-isopropoxy-1H-pyrazol-3-yl)pyrimidine-2,4-diamine promotes the reaction [Arsenic Trioxide results in decreased cell population proliferation], in Bone Marrow, Cell Line, Tumor (PMID 29119387)
- Acetylcysteine inhibits the reaction [Arsenic Trioxide promotes the reaction [IL24 protein results in decreased cell population proliferation]], in Kidney, Cell Line, Tumor (PMID 12883035)
- Acetylcysteine inhibits the reaction [Arsenic Trioxide results in decreased cell population proliferation], in Bone Marrow, Cell Line, Tumor (PMID 12931215)
- AKT1 protein affects the reaction [[Arsenic Trioxide results in increased DNA replication] which results in increased cell population proliferation], in Hepatocytes, Cell Line (PMID 35714947)
- Aprepitant promotes the reaction [Arsenic Trioxide results in decreased cell population proliferation], in B-Lymphocytes, Cell Line, Tumor (PMID 30145367)
- Arsenic Trioxide affects cell population proliferation, in Epithelial Cells, Cell Line, Tumor (PMID 25791921)
- Arsenic Trioxide analog results in decreased cell population proliferation, in Bone Marrow, Fibroblasts, Cell Line, Tumor (PMID 19468689)
- [Arsenic Trioxide co-treated with Ascorbic Acid] results in decreased cell population proliferation, in Bone and Bones, Cell Line, Tumor (PMID 38160894)
- [Arsenic Trioxide co-treated with Cisplatin] affects cell population proliferation, in Lung, Cell Line, Tumor (PMID 21118639)
- [Arsenic Trioxide co-treated with Gemcitabine] results in decreased cell population proliferation, in Pancreas, Cell Line, Tumor (PMID 36400307)
- [Arsenic Trioxide co-treated with tanshinone] results in decreased cell population proliferation, in Granulocyte Precursor Cells, Cell Line, Tumor (PMID 19950589)
- [Arsenic Trioxide co-treated with Thalidomide] results in decreased cell population proliferation, in U937 Cells (PMID 29699374)
- [Arsenic Trioxide co-treated with Thalidomide] results in decreased cell population proliferation, in Macrophages, Cell Line, Tumor (PMID 29699374)
- [Arsenic Trioxide co-treated with U 0126] results in decreased cell population proliferation, in Bone Marrow, Cell Line, Tumor (PMID 34058077)
- Arsenic Trioxide inhibits the reaction [[2-(4-morpholinyl)-8-phenyl-4H-1-benzopyran-4-one results in decreased DNA replication] which results in decreased cell population proliferation], in Hepatocytes, Cell Line (PMID 35714947)
- Arsenic Trioxide inhibits the reaction [[BAY-876 results in decreased DNA replication] which results in decreased cell population proliferation], in Hepatocytes, Cell Line (PMID 35714947)
- Arsenic Trioxide inhibits the reaction [Indomethacin results in decreased cell population proliferation], in Lung, Cell Line, Tumor (PMID 24312908)
- Arsenic Trioxide promotes the reaction [2-(4-morpholinyl)-8-phenyl-4H-1-benzopyran-4-one results in decreased cell population proliferation], in HCT116 Cells (PMID 25945059)
- Arsenic Trioxide promotes the reaction [2-(4-morpholinyl)-8-phenyl-4H-1-benzopyran-4-one results in decreased cell population proliferation], in HT29 Cells (PMID 25945059)
- Arsenic Trioxide promotes the reaction [Aprepitant results in decreased cell population proliferation], in B-Lymphocytes, Cell Line, Tumor (PMID 30145367)
- Arsenic Trioxide promotes the reaction [Ascorbic Acid results in decreased cell population proliferation], in Bone and Bones, Cell Line, Tumor (PMID 38160894)
- Arsenic Trioxide promotes the reaction [Bortezomib results in decreased cell population proliferation], in B-Lymphocytes, Cell Line, Tumor (PMID 18718063)
- Arsenic Trioxide promotes the reaction [Bortezomib results in decreased cell population proliferation], in HL-60 Cells (PMID 20471514)
- Arsenic Trioxide promotes the reaction [IFNA results in decreased cell population proliferation], in T-Lymphocytes, Cell Line, Transformed (PMID 9864171)
- Arsenic Trioxide promotes the reaction [IL24 protein results in decreased cell population proliferation], in Kidney, Cell Line, Tumor (PMID 12883035)
- Arsenic Trioxide promotes the reaction [Imatinib Mesylate results in decreased cell population proliferation], in K562 Cells (PMID 12135670)
- Arsenic Trioxide promotes the reaction [Imatinib Mesylate results in decreased cell population proliferation], in Bone Marrow, Leukocytes, Mononuclear, Cells, Cultured (PMID 12135670)
- Arsenic Trioxide promotes the reaction [Resveratrol results in decreased cell population proliferation], in Lung, Cell Line, Tumor (PMID 26772155)
- Arsenic Trioxide promotes the reaction [Silybin results in decreased cell population proliferation], in Cell Line, Tumor (PMID 21969006)
